RHEA:48724: aurachin B + H2O + H(+) = 3,4-dihydroxy-2-methyl-4-[(2E,6E)-farnesyl]-3,4-dihydroquinoline 1-oxide

Left side:
- aurachin B [aurachin B(1−)]: CHEBI:90784; formula C25H32NO2, charge -1; SMILES CC(C)=CCC/C(C)=C/CC/C(C)=C/Cc1c([O-])c(C)[n+]([O-])c2ccccc12
- H2O [water]: CHEBI:15377; formula H2O, charge 0; SMILES O
- H(+) [hydron]: CHEBI:15378; formula H, charge 1; SMILES [H+]
Right side:
- 3,4-dihydroxy-2-methyl-4-[(2E,6E)-farnesyl]-3,4-dihydroquinoline 1-oxide [2-methyl-1-oxo-4-[(2E,6E)-farnesyl]-3,4-dihydroquinoline-3,4-diol]: CHEBI:90786; formula C25H35NO3, charge 0; SMILES CC(C)=CCC/C(C)=C/CC/C(C)=C/CC1(O)c2ccccc2[N+]([O-])=C(C)C1O
Reaction SMILES (left to right): CC(C)=CCC/C(C)=C/CC/C(C)=C/CC1=C([O-])C(C)=[N+]([O-])C2=C1C=CC=C2.[H]O[H].[H+]>>CC(C)=CCC/C(C)=C/CC/C(C)=C/CC1(O)C2=C(C=CC=C2)[N+]([O-])=C(C)C1O
Status: approved, chemically balanced.
Cross-references: MetaCyc RXN-17336; KEGG R11148
Comment: Spontaneous reaction. RHEA:48724 part of RHEA:48720

Literature: PMID:22907798
